penconazole
Mus musculus, Comparative Toxicogenomics Database, MeSH C087058

Penconazole results in increased expression of mRNA:
- Acaca, Dgat1, Fasn, G6pc1, Gck, Il6, Mogat1, Pparg, Slc2a2, Srebf1, Tnf (PMID 31733957)

Penconazole results in decreased expression of mRNA:
- Pklr, Ppara (PMID 31733957)

Penconazole affects the expression of mRNA:
- Cpt1a (PMID 31733957)

Penconazole results in increased activity of protein:
- Gpt (PMID 31733957)

Effects on cell and tissue processes:
- penconazole affects amino acid biosynthetic process, in Liver (PMID 31733957)
- [penconazole affects amino acid biosynthetic process] which results in decreased abundance of Isoleucine, in Liver (PMID 31733957)
- [penconazole affects amino acid biosynthetic process] which results in increased abundance of Alanine, in Liver (PMID 31733957)
- [penconazole affects amino acid biosynthetic process] which results in increased abundance of Leucine, in Liver (PMID 31733957)
- [penconazole affects amino acid biosynthetic process] which results in increased abundance of Lysine, in Liver (PMID 31733957)
- [penconazole affects amino acid biosynthetic process] which results in increased abundance of Valine, in Liver (PMID 31733957)
- penconazole affects cholesterol metabolic process, in Liver (PMID 31733957)
- [penconazole affects cholesterol metabolic process] which affects the abundance of Cholesterol, in Liver (PMID 31733957)
- penconazole affects glutamate metabolic process, in Liver (PMID 31733957)
- [penconazole affects glutamate metabolic process] which results in increased abundance of Glutamic Acid, in Liver (PMID 31733957)
- penconazole affects glutamine metabolic process, in Liver (PMID 31733957)
- [penconazole affects glutamine metabolic process] which results in increased abundance of Glutamine, in Liver (PMID 31733957)
- penconazole affects glycolipid metabolic process, in Liver (PMID 31733957)
- [penconazole affects glycolipid metabolic process] which affects the abundance of Lipids, in Liver (PMID 31733957)
- [penconazole affects glycolipid metabolic process] which results in decreased abundance of Glucose, in Liver (PMID 31733957)
- [penconazole affects glycolipid metabolic process] which results in decreased abundance of Glycerylphosphorylcholine, in Liver (PMID 31733957)
- [penconazole affects glycolipid metabolic process] which results in decreased abundance of Glycogen, in Liver (PMID 31733957)
- [penconazole affects glycolipid metabolic process] which results in increased abundance of Acetates, in Liver (PMID 31733957)
- [penconazole affects glycolipid metabolic process] which results in increased abundance of Bile Acids and Salts, in Liver (PMID 31733957)
- [penconazole affects glycolipid metabolic process] which results in increased abundance of Choline, in Liver (PMID 31733957)
- [penconazole affects glycolipid metabolic process] which results in increased abundance of Lactic Acid, in Liver (PMID 31733957)
- [penconazole affects glycolipid metabolic process] which results in increased abundance of Phosphorylcholine, in Liver (PMID 31733957)
- penconazole results in increased L-aspartate:2-oxoglutarate aminotransferase activity, in Serum (PMID 31733957)
- penconazole affects triglyceride metabolic process, in Liver (PMID 31733957)
- [penconazole affects triglyceride metabolic process] which affects the abundance of Triglycerides, in Liver (PMID 31733957)
